Reaction: 2-(methylaminoethyl)phosphonate oxidase:oxygen oxidoreductase (phosphonoacetaldehyde-forming)
KEGG reaction R13384

## Equation
N-Monomethyl-2-aminoethylphosphonate + Oxygen + H2O <=> Phosphonoacetaldehyde + Methylamine + Hydrogen peroxide

## Compounds
- H2O (C00001, H2O)
- Oxygen (C00007, O2)
- Hydrogen peroxide (C00027, H2O2)
- Methylamine (C00218, CH5N)
- Phosphonoacetaldehyde (C03167, C2H5O4P)
- N-Monomethyl-2-aminoethylphosphonate (C05679, C3H10NO3P)

## Enzymes
- 2-(methylaminoethyl)phosphonate oxidase (EC 1.5.3.27)

## Orthologs
- 2-(methylaminoethyl)phosphonate oxidase (pbfD, K27877)
